# Mdm2-Rassf1-Tp53 complex
Organism: Mus musculus
Source: CORUM 5.0

Subunits:
- Mdm2
- Rassf1
- Tp53